Erk7 subfamily
Class: enzyme

Members:
- mitogen-activated protein kinase 15: MAPK15 (mitogen-activated protein kinase 15)